# N1a-N1b:*-C2b:C1b-C1b
KEGG reaction class RC00776 (atom-type changes at the reaction centre, the different atoms and the matched atoms)

Substrate-product pairs:
* Glycine / N-Formiminoglycine

Reactions:
* 5-Formiminotetrahydrofolate + Glycine <=> Tetrahydrofolate + N-Formiminoglycine (R02729)

Pathways:
* Purine metabolism (rn00230)
* Metabolic pathways (rn01100)
